ZDB-PUB-181127-52 hwa in body axis
Organism: Danio rerio
Type: Gene Ontology causal activity model

Activities:
1. activity of hwa [PMID 30467143]
   occurs in: plasma membrane [PMID 30467143]; shield [PMID 30467143]
   is causally upstream of or within step 2 (regulation of canonical Wnt signaling pathway) [PMID 30467143]
2. regulation of canonical Wnt signaling pathway
   part of: axis specification [PMID 30467143]

Gene products: hwa